Reaction catalysed:
- GTP + H2O = 7,8-dihydroneopterin 3'-triphosphate + formate + H(+)
Rhea reactions: GTP + H2O = 7,8-dihydroneopterin 3'-triphosphate + formate + H(+) (RHEA:17473)
Pathways recorded on its proteins:
- Cofactor biosynthesis; 7,8-dihydroneopterin triphosphate biosynthesis; 7,8-dihydroneopterin triphosphate from GTP (550)
- Cofactor biosynthesis; tetrahydrofolate biosynthesis; 2-amino-4-hydroxy-6-hydroxymethyl-7,8-dihydropteridine diphosphate from 7,8-dihydroneopterin triphosphate (2)

- Listeria welshimeri serovar 6b (strain ATCC 35897 / DSM 20650 / CCUG 15529 / CIP 8149 / NCTC 11857 / SLCC 5334 / V8): folE (A0AK45)
- Lysinibacillus sphaericus (strain C3-41): folE (B1HTA3)
- Macrococcoides caseolyticum (strain JCSC5402) (Macrococcus caseolyticus): folE2 (B9E8N6)
- Magnetococcus marinus (strain ATCC BAA-1437 / JCM 17883 / MC-1): folE2 (A0L8I1)
- Mannheimia succiniciproducens (strain KCTC 0769BP / MBEL55E): folE (Q65TR0)
- Maricaulis maris (strain MCS10) (Caulobacter maris): folE (Q0AM02)
- Maridesulfovibrio salexigens (strain ATCC 14822 / DSM 2638 / NCIMB 8403 / VKM B-1763) (Desulfovibrio salexigens): folE2 (C6C0U6)
- Mesorhizobium japonicum (strain LMG 29417 / CECT 9101 / MAFF 303099) (Mesorhizobium loti (strain MAFF 303099)): folE (Q98LQ6)
- Methylibium petroleiphilum (strain ATCC BAA-1232 / LMG 22953 / PM1): folE2 (A2SJ45)
- Methylobacillus flagellatus (strain ATCC 51484 / DSM 6875 / VKM B-1610 / KT): folE2 (Q1GZD6)
- Methylobacterium sp. (strain 4-46): folE (B0U881)
- Methylococcus capsulatus (strain ATCC 33009 / NCIMB 11132 / Bath): folE (Q607T5), folE2 (Q605G6)
- Mucuna pruriens var. utilis (Velvet bean) (Mucuna deeringiana): P51598
- Mus musculus (Mouse): Gch1 (Q05915)
- Mycobacterium avium (strain 104): folE (A0QA85)
- Mycobacterium bovis (strain ATCC BAA-935 / AF2122/97): folE (P64208)
- Mycobacterium bovis (strain BCG / Pasteur 1173P2): folE (A1KPU4)
- Mycobacterium bovis (strain BCG / Tokyo 172 / ATCC 35737 / TMC 1019): folE (C1AI67)
- Mycobacterium leprae (strain Br4923): folE (B8ZU42)
- Mycobacterium leprae (strain TN): folE (O69531)
- Mycobacterium marinum (strain ATCC BAA-535 / M): folE (B2HJ53)
- Mycobacterium tuberculosis (strain ATCC 25177 / H37Ra): folE (A5U8T4)
- Mycobacterium tuberculosis (strain ATCC 25618 / H37Rv): folE (P9WN57)
- Mycobacterium tuberculosis (strain CDC 1551 / Oshkosh): folE (P9WN56)
- Mycobacterium ulcerans (strain Agy99): folE (A0PV57)
- Mycobacteroides abscessus (strain ATCC 19977 / DSM 44196 / CCUG 20993 / CIP 104536 / JCM 13569 / NCTC 13031 / TMC 1543 / L948) (Mycobacterium abscessus): folE (B1MGU9)
- Mycolicibacterium gilvum (strain PYR-GCK) (Mycobacterium gilvum (strain PYR-GCK)): folE (A4T5P2)
- Mycolicibacterium paratuberculosis (strain ATCC BAA-968 / K-10) (Mycobacterium paratuberculosis): folE (Q743Z2)
- Mycolicibacterium vanbaalenii (strain DSM 7251 / JCM 13017 / BCRC 16820 / KCTC 9966 / NRRL B-24157 / PYR-1) (Mycobacterium vanbaalenii): folE (A1TG42)
- Neisseria gonorrhoeae (strain ATCC 700825 / FA 1090): folE2 (Q5F9K6)
- Neisseria meningitidis serogroup A / serotype 4A (strain DSM 15465 / Z2491): folE2 (Q9JV35)
- Neisseria meningitidis serogroup B (strain ATCC BAA-335 / MC58): folE2 (Q9K023)
- Neisseria meningitidis serogroup C (strain 053442): folE2 (A9M3N5)
- Neisseria meningitidis serogroup C / serotype 2a (strain ATCC 700532 / DSM 15464 / FAM18): folE2 (A1KT61)
- Neurospora crassa (strain ATCC 24698 / 74-OR23-1A / CBS 708.71 / DSM 1257 / FGSC 987): gch-1 (P51599)
- Nitratidesulfovibrio vulgaris (strain ATCC 29579 / DSM 644 / CCUG 34227 / NCIMB 8303 / VKM B-1760 / Hildenborough) (Desulfovibrio vulgaris): folE2 (Q727G3)
- Nitratidesulfovibrio vulgaris (strain DP4) (Desulfovibrio vulgaris): folE2 (A1VAN0)
- Nitratidesulfovibrio vulgaris (strain DSM 19637 / Miyazaki F) (Desulfovibrio vulgaris): folE2 (B8DLK8)
- Nitrosococcus oceani (strain ATCC 19707 / BCRC 17464 / JCM 30415 / NCIMB 11848 / C-107): folE2 (Q3J9J7)
- Nitrosomonas europaea (strain ATCC 19718 / CIP 103999 / KCTC 2705 / NBRC 14298): folE2 (Q82VD1)
- Nitrosomonas eutropha (strain DSM 101675 / C91 / Nm57): folE2 (Q0AFY5)
- Nitrosospira multiformis (strain ATCC 25196 / NCIMB 11849 / C 71): folE (Q2Y6B3), folE2 (Q2YCH6)
- Nostoc punctiforme (strain ATCC 29133 / PCC 73102): folE (B2J1L7)
- Nostoc sp. (strain PCC 7120 / SAG 25.82 / UTEX 2576): folE1 (Q8YLL1), folE2 (Q8YN49)
- Oceanobacillus iheyensis (strain DSM 14371 / CIP 107618 / JCM 11309 / KCTC 3954 / HTE831): folE2 (Q8EQK9)
- Oleidesulfovibrio alaskensis (strain ATCC BAA-1058 / DSM 17464 / G20) (Desulfovibrio alaskensis): folE2 (Q30X45)
- Oncorhynchus mykiss (Rainbow trout) (Salmo gairdneri): gch1 (P51596)
- Opitutus terrae (strain DSM 11246 / JCM 15787 / PB90-1): folE2 (B1ZTR5)
- Ostertagia ostertagi (Brown stomach worm) (Strongylus ostertagi): gch (O61573)
- Parabacteroides distasonis (strain ATCC 8503 / DSM 20701 / CIP 104284 / JCM 5825 / NCTC 11152): folE (A6LFE8)
- Paraburkholderia phymatum (strain DSM 17167 / CIP 108236 / LMG 21445 / STM815) (Burkholderia phymatum): folE2 (B2JP67)
- Paraburkholderia xenovorans (strain LB400): folE2 (Q13RX0)
- Paracoccus denitrificans (strain Pd 1222): folE2 (A1BA17)
- Pasteurella multocida (strain Pm70): folE (P57865)
- Pectobacterium atrosepticum (strain SCRI 1043 / ATCC BAA-672) (Erwinia carotovora subsp. atroseptica): folE (Q6D3N3)
- Pectobacterium carotovorum subsp. carotovorum (strain PC1): folE (C6DEM6)
- Pelagibacter ubique (strain HTCC1062): folE (Q4FL89)
- Pelobacter propionicus (strain DSM 2379 / NBRC 103807 / OttBd1): folE2 (A1AU47)
- Pelotomaculum thermopropionicum (strain DSM 13744 / JCM 10971 / SI): folE (A5D2D8)
- Persephonella marina (strain DSM 14350 / EX-H1): folE (C0QPU5)
- Photobacterium profundum (strain SS9): folE (Q6LQL4)
- Photorhabdus laumondii subsp. laumondii (strain DSM 15139 / CIP 105565 / TT01) (Photorhabdus luminescens subsp. laumondii): folE (Q7N6K7)
- Phycomyces blakesleeanus: P51600
- Polynucleobacter asymbioticus (strain DSM 18221 / CIP 109841 / QLW-P1DMWA-1) (Polynucleobacter necessarius subsp. asymbioticus): folE2 (A4SZK2)
- Porphyromonas gingivalis (strain ATCC 33277 / DSM 20709 / CIP 103683 / JCM 12257 / NCTC 11834 / 2561): folE (B2RIJ1)
- Porphyromonas gingivalis (strain ATCC BAA-308 / W83): folE (Q7MWI5)
- Pseudoalteromonas atlantica (strain T6c / ATCC BAA-1087): folE (Q15YG1), folE2 (Q15Z55)
- Pseudoalteromonas translucida (strain TAC 125): folE (Q3IF89), folE2 (Q3ILJ5)
- Pseudomonas aeruginosa (strain ATCC 15692 / DSM 22644 / CIP 104116 / JCM 14847 / LMG 12228 / 1C / PRS 101 / PAO1): folE1 (Q9HYG8), folE2 (Q9I351), folE2 (Q9HT35)
- Pseudomonas aeruginosa (strain LESB58): folE2 (B7V776)
- Pseudomonas aeruginosa (strain UCBPP-PA14): folE2 (Q02DG9)
- Pseudomonas entomophila (strain DSM 28517 / CCUG 61470 / CECT 7985 / L48): folE2 (Q1I2L2)
- Pseudomonas fluorescens (strain ATCC BAA-477 / NRRL B-23932 / Pf-5): folE2 (Q4K3E8)
- Pseudomonas fluorescens (strain Pf0-1): folE2 (Q3K4B0)
- Pseudomonas fluorescens (strain SBW25): folE2 (C3K4H5)
- Pseudomonas paraeruginosa (strain DSM 24068 / PA7) (Pseudomonas aeruginosa (strain PA7)): folE2 (A6VF17)
- Pseudomonas putida (strain ATCC 47054 / DSM 6125 / CFBP 8728 / NCIMB 11950 / KT2440): folE1 (Q88LV4), folE2 (Q88JY1), folE2 (Q88HM9)
- Pseudomonas putida (strain ATCC 700007 / DSM 6899 / JCM 31910 / BCRC 17059 / LMG 24140 / F1): folE2 (A5W348)
- Pseudomonas putida (strain GB-1): folE2 (B0KR89)
- Pseudomonas putida (strain W619): folE2 (B1JFN3)
- Pseudomonas savastanoi pv. phaseolicola (strain 1448A / Race 6) (Pseudomonas syringae pv. phaseolicola (strain 1448A / Race 6)): folE2 (Q48HN1)
- Pseudomonas syringae pv. syringae (strain B728a): folE2 (Q4ZU60)
- Pseudomonas syringae pv. tomato (strain ATCC BAA-871 / DC3000): folE1 (Q887V1), folE2 (Q884Q3), folE2 (Q882P7)
- Pseudothermotoga lettingae (strain ATCC BAA-301 / DSM 14385 / NBRC 107922 / TMO) (Thermotoga lettingae): folE2 (A8F7Q8)
- Psychromonas ingrahamii (strain DSM 17664 / CCUG 51855 / 37): folE2 (A1STF0)
- Pyrobaculum aerophilum (strain ATCC 51768 / DSM 7523 / JCM 9630 / CIP 104966 / NBRC 100827 / IM2): folE (Q8ZWW5)
- Pyrobaculum neutrophilum (strain DSM 2338 / JCM 9278 / NBRC 100436 / V24Sta) (Thermoproteus neutrophilus): folE (B1YCT7)
- Ralstonia nicotianae (strain ATCC BAA-1114 / GMI1000) (Ralstonia solanacearum): folE (Q8XZK8), folE2 (Q8XX96)
- Rattus norvegicus (Rat): Gch1 (P22288)
- Rhizobium meliloti (strain 1021) (Ensifer meliloti) (Sinorhizobium meliloti): folE (Q92QB4)
- Rhodopirellula baltica (strain DSM 10527 / NCIMB 13988 / SH1): folE (Q7UJJ7)
- Rhodopseudomonas palustris (strain ATCC BAA-98 / CGA009): folE (Q6N4E7)
- Rhodopseudomonas palustris (strain BisB18): folE (Q212N0)
- Rhodopseudomonas palustris (strain BisB5): folE (Q134L7)
- Rhodopseudomonas palustris (strain HaA2): folE (Q2IY20)
- Rhodopseudomonas palustris (strain TIE-1): folE (B3QE25)
- Rickettsia africae (strain ESF-5): folE (C3PNA0)
- Rickettsia akari (strain Hartford): folE (A8GN89)
- Rickettsia bellii (strain OSU 85-389): folE (A8GUB6)
- Rickettsia bellii (strain RML369-C): folE (Q1RID0)
- Rickettsia conorii (strain ATCC VR-613 / Malish 7): folE (Q92I93)
- Rickettsia felis (strain ATCC VR-1525 / URRWXCal2) (Rickettsia azadi): folE (Q4ULX3)
- Rickettsia massiliae (strain Mtu5): folE (A8F1F2)
- Rickettsia peacockii (strain Rustic): folE (C4K2D8)
- Rickettsia prowazekii (strain Madrid E): folE (Q9ZDE8)
- Rickettsia rickettsii (strain Iowa): folE (B0BXB8)
- Rickettsia rickettsii (strain Sheila Smith): folE (A8GRW0)
- Rickettsia typhi (strain ATCC VR-144 / Wilmington): folE (Q68WZ4)
- Roseobacter denitrificans (strain ATCC 33942 / OCh 114) (Erythrobacter sp. (strain OCh 114)) (Roseobacter denitrificans): folE2 (Q168P4)
- Ruegeria pomeroyi (strain ATCC 700808 / DSM 15171 / DSS-3) (Silicibacter pomeroyi): folE2 (Q5LTR1)
- Ruegeria sp. (strain TM1040) (Silicibacter sp.): folE2 (Q1GF96)
- Ruminiclostridium cellulolyticum (strain ATCC 35319 / DSM 5812 / JCM 6584 / H10) (Clostridium cellulolyticum): folE (B8I184)
- Ruthia magnifica subsp. Calyptogena magnifica: folE2 (A1AVX5)
- Saccharolobus islandicus (strain L.S.2.15 / Lassen #1) (Sulfolobus islandicus): folE (C3MR62)
- Saccharolobus islandicus (strain M.14.25 / Kamchatka #1) (Sulfolobus islandicus): folE (C3MXF1)
- Saccharolobus islandicus (strain M.16.27) (Sulfolobus islandicus): folE (C3MZ97)
- Saccharolobus islandicus (strain M.16.4 / Kamchatka #3) (Sulfolobus islandicus): folE (C4KIH5)
- Saccharolobus islandicus (strain Y.G.57.14 / Yellowstone #1) (Sulfolobus islandicus): folE (C3N7B7)
- Saccharolobus islandicus (strain Y.N.15.51 / Yellowstone #2) (Sulfolobus islandicus): folE (C3NGB7)
- Saccharolobus solfataricus (strain ATCC 35092 / DSM 1617 / JCM 11322 / P2) (Sulfolobus solfataricus): folE (Q980E8)
- Saccharomyces cerevisiae (strain ATCC 204508 / S288c) (Baker's yeast): FOL2 (P51601)
- Salmonella agona (strain SL483): folE (B5EYP3)
- Salmonella arizonae (strain ATCC BAA-731 / CDC346-86 / RSK2980): folE (A9MK63)
- Salmonella choleraesuis (strain SC-B67): folE (Q57ME6)
- Salmonella dublin (strain CT_02021853): folE (B5FNJ7)
- Salmonella enteritidis PT4 (strain P125109): folE (B5R163)
- Salmonella gallinarum (strain 287/91 / NCTC 13346): folE (B5RC32)
- Salmonella heidelberg (strain SL476): folE (B4TAL5)
- Salmonella newport (strain SL254): folE (B4SY26)
- Salmonella paratyphi A (strain AKU_12601): folE (B5BE43)
- Salmonella paratyphi A (strain ATCC 9150 / SARB42): folE (Q5PE52)
- Salmonella paratyphi B (strain ATCC BAA-1250 / SPB7): folE (A9N6K0)
- Salmonella paratyphi C (strain RKS4594): folE (C0Q0U7)
- Salmonella schwarzengrund (strain CVM19633): folE (B4TNQ0)
- Salmonella typhi: folE (P64210)
- Salmonella typhimurium (strain LT2 / SGSC1412 / ATCC 700720): folE (P64209)
- Schizosaccharomyces pombe (strain 972 / ATCC 24843) (Fission yeast): SPAC17A5.13 (O13774)
- Serratia proteamaculans (strain 568): folE (A8GC24), folE2 (A8GF39)
- Shewanella amazonensis (strain ATCC BAA-1098 / SB2B): folE (A1S2C7)
- Shewanella baltica (strain OS155 / ATCC BAA-1091): folE (A3CZJ1)
- Shewanella baltica (strain OS185): folE (A6WIA1)
- Shewanella baltica (strain OS195): folE (A9KXZ9)
- Shewanella baltica (strain OS223): folE (B8E4J0)
- Shewanella denitrificans (strain OS217 / ATCC BAA-1090 / DSM 15013): folE (Q12SG0)
- Shewanella loihica (strain ATCC BAA-1088 / PV-4): folE (A3QIQ4)
- Shewanella oneidensis (strain ATCC 700550 / JCM 31522 / CIP 106686 / LMG 19005 / NCIMB 14063 / MR-1): folE (Q8E9L6)
- Shewanella putrefaciens (strain CN-32 / ATCC BAA-453): folE (A4Y2K7)
- Shewanella sp. (strain ANA-3): folE (A0L1S4)
- Shewanella sp. (strain MR-4): folE (Q0HE51)
- Shewanella sp. (strain MR-7): folE (Q0HZU8)
- Shewanella sp. (strain W3-18-1): folE (A1REU0)
- Shigella boydii serotype 18 (strain CDC 3083-94 / BS512): folE (B2TVT9)
- Shigella boydii serotype 4 (strain Sb227): folE (Q31YW1)
- Shigella dysenteriae serotype 1 (strain Sd197): folE (Q32EN8)
- Shigella flexneri: folE (P0A6T8)
- Shigella flexneri serotype 5b (strain 8401): folE (Q0T2X1)
- Shigella sonnei (strain Ss046): folE (Q3Z053)
- Sinorhizobium fredii (strain NBRC 101917 / NGR234): folE (C3MB45)
- Sinorhizobium medicae (strain WSM419) (Ensifer medicae): folE (A6U8C2)
- Sodalis glossinidius (strain morsitans): folE (Q2NUE3)
- Solanum lycopersicum (Tomato) (Lycopersicon esculentum): GCH1 (Q8VYU3)
- Staphylococcus aureus (strain COL): folE2 (Q5HIA9)
- Staphylococcus aureus (strain JH1): folE2 (A6TZ43)
- Staphylococcus aureus (strain JH9): folE2 (A5IQC0)
- Staphylococcus aureus (strain MRSA252): folE2 (Q6GJA3)
- Staphylococcus aureus (strain MSSA476): folE2 (Q6GBS1)
- Staphylococcus aureus (strain MW2): folE2 (Q8NXX2)
- Staphylococcus aureus (strain Mu3 / ATCC 700698): folE2 (A7WZ02)
- Staphylococcus aureus (strain Mu50 / ATCC 700699): folE2 (Q99W43)
- Staphylococcus aureus (strain N315): folE2 (Q7A777)
- Staphylococcus aureus (strain NCTC 8325 / PS 47): folE2 (Q2G0L1)
- Staphylococcus aureus (strain Newman): folE2 (A6QEL9)
- Staphylococcus aureus (strain USA300 / TCH1516): folE2 (A8YZR4)
- Staphylococcus aureus (strain USA300): folE2 (Q2FJ74)
- Staphylococcus aureus (strain bovine RF122 / ET3-1): folE2 (Q2YS98)
- Staphylococcus carnosus (strain TM300): folE2 (B9DKT0)
- Staphylococcus epidermidis (strain ATCC 12228 / FDA PCI 1200): folE2 (Q8CTR6)
- Staphylococcus epidermidis (strain ATCC 35984 / DSM 28319 / BCRC 17069 / CCUG 31568 / BM 3577 / RP62A): folE2 (Q5HRI1)
- Staphylococcus haemolyticus (strain JCSC1435): folE2 (Q4L3P5)
- Staphylococcus saprophyticus subsp. saprophyticus (strain ATCC 15305 / DSM 20229 / NCIMB 8711 / NCTC 7292 / S-41): folE2 (Q49VB3)
- Streptococcus agalactiae serotype III (strain NEM316): folE (Q8E549)
- Streptococcus agalactiae serotype Ia (strain ATCC 27591 / A909 / CDC SS700): folE (Q3K0Y1)
- Streptococcus agalactiae serotype V (strain ATCC BAA-611 / 2603 V/R): folE (Q8DZI5)
- Streptococcus gordonii (strain Challis / ATCC 35105 / BCRC 15272 / CH1 / DL1 / V288): folE (A8AZD8)
- Streptococcus mutans serotype c (strain ATCC 700610 / UA159): folE (Q8DUG2)
- Streptococcus pneumoniae (strain 70585): folE (C1CB65)
- Streptococcus pneumoniae (strain ATCC 700669 / Spain 23F-1): folE (B8ZL26)
- Streptococcus pneumoniae (strain ATCC BAA-255 / R6): folE (P59656)
- Streptococcus pneumoniae (strain CGSP14): folE (B2ISL9)
- Streptococcus pneumoniae (strain Hungary19A-6): folE (B1I918)
- Streptococcus pneumoniae (strain JJA): folE (C1CC81)
- Streptococcus pneumoniae (strain P1031): folE (C1CIH2)
- Streptococcus pneumoniae (strain Taiwan19F-14): folE (C1CPG4)
- Streptococcus pneumoniae serotype 19F (strain G54): folE (B5E6W5)
- Streptococcus pneumoniae serotype 2 (strain D39 / NCTC 7466): folE (Q04MF9)
- Streptococcus pneumoniae serotype 4 (strain ATCC BAA-334 / TIGR4): folE (P51595)
- Streptococcus pyogenes: folE (P0C0C1)
- Streptococcus pyogenes serotype M1: folE (P0C0C2)
- Streptococcus pyogenes serotype M18 (strain MGAS8232): folE (P0A3E9)
- Streptococcus pyogenes serotype M3 (strain ATCC BAA-595 / MGAS315): folE (P0DB30)
- Streptococcus pyogenes serotype M3 (strain SSI-1): folE (P0DB31)
- Streptococcus pyogenes serotype M49 (strain NZ131): folE (B5XLE8)
- Streptococcus pyogenes serotype M5 (strain Manfredo): folE (A2REL9)
- Streptococcus pyogenes serotype M6 (strain ATCC BAA-946 / MGAS10394): folE (Q5XCA9)
- Streptococcus sanguinis (strain SK36): folE (A3CKF4)
- Streptococcus suis (strain 05ZYH33): folE (A4VVH1)
- Streptococcus suis (strain 98HAH33): folE (A4W1S9)
- Streptococcus thermophilus (strain ATCC BAA-250 / LMG 18311): folE (Q5M391)
- Streptococcus thermophilus (strain CNRZ 1066): folE (Q5LYM8)
- Streptomyces avermitilis (strain ATCC 31267 / DSM 46492 / JCM 5070 / NBRC 14893 / NCIMB 12804 / NRRL 8165 / MA-4680): folE (Q82EE8)
- Streptomyces coelicolor (strain ATCC BAA-471 / A3(2) / M145): folE (Q9X8I3)
- Streptomyces griseus subsp. griseus (strain JCM 4626 / CBS 651.72 / NBRC 13350 / KCC S-0626 / ISP 5235): folE (B1VSG4)
- Sulfolobus acidocaldarius (strain ATCC 33909 / DSM 639 / JCM 8929 / NBRC 15157 / NCIMB 11770): folE (Q4J8S2)
- Sulfurihydrogenibium sp. (strain YO3AOP1): folE (B2V9P4)
- Sulfurisphaera tokodaii (strain DSM 16993 / JCM 10545 / NBRC 100140 / 7) (Sulfolobus tokodaii): folE (Q971G9)
- Synechococcus elongatus (strain ATCC 33912 / PCC 7942 / FACHB-805) (Anacystis nidulans R2): folE (Q54769)
- Synechococcus sp. (strain ATCC 27144 / PCC 6301 / SAUG 1402/1) (Anacystis nidulans): folE (Q5N623)
- Synechococcus sp. (strain JA-2-3B'a(2-13)) (Cyanobacteria bacterium Yellowstone B-Prime): folE (Q2JPT8)
- Synechococcus sp. (strain JA-3-3Ab) (Cyanobacteria bacterium Yellowstone A-Prime): folE (Q2JR69)
- Synechocystis sp. (strain ATCC 27184 / PCC 6803 / Kazusa): folE (Q55759)
- Syntrophobacter fumaroxidans (strain DSM 10017 / MPOB): folE2 (A0LQR3)
- Syntrophotalea carbinolica (strain DSM 2380 / NBRC 103641 / GraBd1) (Pelobacter carbinolicus): folE2 (Q3A091)
- Syntrophus aciditrophicus (strain SB): folE2 (Q2LUP0)
- Teredinibacter turnerae (strain ATCC 39867 / T7901): folE (C5BL73)
- Thermoanaerobacter pseudethanolicus (strain ATCC 33223 / 39E) (Clostridium thermohydrosulfuricum): folE (B0KCE5)
- Thermoanaerobacter sp. (strain X514): folE (B0K5C1)
- Thermobifida fusca (strain YX): folE (Q47KU5)
- Thermodesulfovibrio yellowstonii (strain ATCC 51303 / DSM 11347 / YP87): folE (B5YJV0)
- Thermosipho africanus (strain TCF52B): folE2 (B7ICT4)
- Thermosipho melanesiensis (strain DSM 12029 / CIP 104789 / BI429): folE2 (A6LKE7)
- Thermosynechococcus vestitus (strain NIES-2133 / IAM M-273 / BP-1): folE (Q8DJB8)
- Thermotoga maritima (strain ATCC 43589 / DSM 3109 / JCM 10099 / NBRC 100826 / MSB8): folE2 (Q9WXP6)
- Thermotoga neapolitana (strain ATCC 49049 / DSM 4359 / NBRC 107923 / NS-E): folE2 (B9K795)
- Thermotoga petrophila (strain ATCC BAA-488 / DSM 13995 / JCM 10881 / RKU-1): folE2 (A5IL29)
- Thermotoga sp. (strain RQ2): folE2 (B1LAA9)
- Thiobacillus denitrificans (strain ATCC 25259 / T1): folE2 (Q3SKF2)
- Tolumonas auensis (strain DSM 9187 / NBRC 110442 / TA 4): folE (C4LDE6)
- Vesicomyosocius okutanii subsp. Calyptogena okutanii (strain HA): folE2 (A5CXA1)
- Vibrio campbellii (strain ATCC BAA-1116): folE (A7N6L2)
- Vibrio cholerae serotype O1 (strain ATCC 39315 / El Tor Inaba N16961): folE (Q9KLX5)
- Vibrio parahaemolyticus serotype O3:K6 (strain RIMD 2210633): folE (Q87GZ6)
- Vibrio vulnificus (strain CMCP6): folE (Q8D6I7)
- Vibrio vulnificus (strain YJ016): folE (Q7MDE5)
- Wigglesworthia glossinidia brevipalpis: folE (Q8D2N7)
- Wolinella succinogenes (strain ATCC 29543 / DSM 1740 / CCUG 13145 / JCM 31913 / LMG 7466 / NCTC 11488 / FDC 602W) (Vibrio succinogenes): folE (Q7M933)
- Xanthomonas campestris pv. campestris (strain 8004): folE2 (Q4UTV2)
- Xanthomonas campestris pv. campestris (strain ATCC 33913 / DSM 3586 / NCPPB 528 / LMG 568 / P 25): folE (Q8P3B0), folE2 (Q8P9T3)
- Xanthomonas campestris pv. campestris (strain B100): folE2 (B0RTU4)
- Xanthomonas citri pv. citri (strain 306): folE (Q8PEP3), folE2 (Q8PLL4)
- Xanthomonas euvesicatoria pv. vesicatoria (strain 85-10) (Xanthomonas campestris pv. vesicatoria): folE (Q3BM80), folE2 (Q3BUL9)
- Xanthomonas oryzae pv. oryzae (strain KACC10331 / KXO85): folE2 (Q5H0A0)
- Xanthomonas oryzae pv. oryzae (strain MAFF 311018): folE2 (Q2P374)
- Xanthomonas oryzae pv. oryzae (strain PXO99A): folE2 (B2SJL4)
- Xylella fastidiosa (strain 9a5c): folE (Q9PC02), folE2 (Q9PBP4)
- Xylella fastidiosa (strain M12): folE (B0U794), folE2 (B0U741)
- Xylella fastidiosa (strain M23): folE (B2I4L2), folE2 (B2IAI3)
- Xylella fastidiosa (strain Temecula1 / ATCC 700964): folE (Q87D63), folE2 (Q87DA5)
- Yersinia enterocolitica serotype O:8 / biotype 1B (strain NCTC 13174 / 8081): folE (A1JU09)
- Yersinia pestis: folE (Q8ZG15)
- Yersinia pestis bv. Antiqua (strain Angola): folE (A9R1B1)
- Yersinia pseudotuberculosis serotype IB (strain PB1/+): folE (B2JZ02)
- Yersinia pseudotuberculosis serotype O:1b (strain IP 31758): folE (A7FJL1)
- Yersinia pseudotuberculosis serotype O:3 (strain YPIII): folE (B1JQJ4)

This is EC 3.5.4.16, GTP cyclohydrolase I.
Class: Hydrolases (EC 3.-.-.-) > Acting on carbon-nitrogen bonds, other than peptide bonds (EC 3.5.-.-) > In cyclic amidines (EC 3.5.4.-)
Comments:
- The reaction involves hydrolysis of two C-N bonds and isomerization of the pentose unit; the recyclization may be non-enzymic.
- Involved in the de novo synthesis of tetrahydrobiopterin from GTP, with the other enzymes involved being EC 1.1.1.153 and EC 4.2.3.12. (part 2 of 2)
